SynGO synapse annotation of Septin8
Organism: Rattus norvegicus
Type: Gene Ontology causal activity model
Rationale: In this paper endogenous Septin 8 is labelled. The authors find colocalisation with presynaptic markers Synaptophysin (Fig6c) and VAMP2 (Fig8b), but also observe that Septin8 label is present in the soma region. No colocalization is quantified. Fig6d shows two examples of immunoEM against Septin8, in which the presynapse is clearly darker compared to the postsynapse. The predominant presynaptic location is further verified by subcellular fractionation, where septin 8 is most enriched in the vesicular fraction (LP2). However, all these data are not supported by quantification.. Experimental description: Figure legend: "Sept8 localizes at synapses of rat neurons."
Gene products: Septin8

Annotated activities:
1. activity of Septin8 [cell fractionation, cell-based assay, confocal microscopy, electron microscopy, immunodetection assay: PMID 19196426]
   occurs in: presynapse (part of hippocampal formation) [PMID 19196426]